One subsystem of Published model iSS724, a genome-scale metabolic model of an organism that the file does not name: 1 reaction.
The model file names no subsystems; reactions are grouped by the subsystem or pathway that their identifiers have in BiGG, VMH, KEGG or MetaCyc, so a group may be only a fragment of its pathway.

1. Serine O-acetyltransferase, EC 2.3.1.30
   ACCOA + PTRSC → APRUT + COA  (cytoplasm)

Subsystem: Cysteine metabolism;Sulfur metabolism